Organism: Homo sapiens
Assembly: Heterotetramer

Components:
SPCS3 (Signal peptidase complex subunit 3, UniProt P61009), 1 copy
SPCS2 (Signal peptidase complex subunit 2, UniProt Q15005), 1 copy
SEC11C (Signal peptidase complex catalytic subunit SEC11C, UniProt Q9BY50), 1 copy
SPCS1 (Signal peptidase complex subunit 1, UniProt Q9Y6A9), 1 copy

Reactome: R-HSA-264960
PDB structures: 7p2q
EMDB maps: EMD-13172
Evidence: physical interaction evidence used in manual assertion (ECO:0000353); intact:EBI-27112857
References: PMID 34388369

Complex: Signal peptidase complex, SEC11C variant
Complex Portal accession: CPX-7205

Catalyzes the cleavage of N-terminal signal sequences of proteins targeted to the endoplasmic reticulum. The complex cleaves the signal peptides of most secretory and many membrane proteins as soon as the lumenal domain of the translocating polypeptide is large enough to expose its cleavage site to the enzyme, during the translocation of the protein through the translocon pore into the endoplasmic reticulum. The complex specifically cleaves N-terminal signal peptides that contain a hydrophobic alpha-helix (h-region) shorter than 18-20 amino acids

Properties: SEC11 interacts with SPCS3 to form a globular luminal body consisting solely of beta sheets. The transmembrane domains of SPC2 and SEC11 on one side and SPCS1 and SPCS3 on the other form two distinct three-helix bundles, which frame a characteristic 15A-wide, lipid-filled window in the membrane. SPCS1 and SPCS2 form a clamp-like structure that orients the transmembrane segments of SEC11 and SPCS3. Substrate selectivity is achieved through the combination of two key binding determinants - a shallow, hydrophobic signal peptide scissile region-binding pocket and membrane shaping by the complex which only allows allows signal peptides. with short a hydrophobic alpha-helix (h-region) shorter than 18-20 amino acids to diffuse into the transmembrane window and to access the c-region-binding pocket,

Gene Ontology: serine-type endopeptidase activity (GO:0004252); protein processing (GO:0016485); signal peptidase activity (GO:0009003); endoplasmic reticulum membrane (GO:0005789); signal peptidase complex (GO:0005787)